# LfaR regulon

Organism: Klebsiella pneumoniae subsp. pneumoniae MGH 78578
Source: RegPrecise 3
Regulator type: Transcription factor
Regulation mode: repressor
Size: 3 genes in 2 operons
Method: comparative genomics reconstruction; positions are relative to the first gene's start codon

Regulated operons:
Operon lfaR
  Sites: ATGCAAGTTTTTTCAT at -118 (score 5.3); ATGAAAATTCTTTCAT at -41 (score 5.9)
  lfaR (KPN_00854): Transcriptional regulator for sugar utilization, LacI family
Operon lfaT-aguA
  Sites: ATGAAAGAATTTTCAT at -273 (score 6.2); ATGAAAAAACTTGCAT at -196 (score 5.6)
  lfaT (KPN_00853): Hexuronate-like transporter
  aguA (KPN_00852): Predicted Alpha-glucuronidase (EC 3.2.1.139), glycoside hydrolase family 31

Biological process: Sugar utilization
Regulator family: LacI
Regulator locus tag: KPN_00854
Regulog: LfaR - Enterobacteriales
